Pathway figure: Golgi-localised components that mediate mechanistic (or mammalian) target of rapamycin complex 1 (mTORC1) signalling
Paper: Regulation of mTORC1 activity by the Golgi apparatus. Christian Makhoul, et al. Fac Rev. 2021;10:50. PMC8204759, F1
Automatic matches of the figure's words to Homo sapiens gene names (unchecked): AN, RHEB, RAB1A, ARF1, STK25, GOLPH3

Caption: Shown are components of the TORC1 pathway located at the Golgi. All of the components are located at the trans-Golgi network. Some components are also located at the cis-Golgi, as indicated. The components that have been reported to regulate mTORC1 activity at the Golgi are indicated by solid lines, whereas other components that activate mTORC1 at a location yet to be defined are indicated by broken lines. The mechanisms by which the Golgi components regulate mTORC1 remain poorly understood.
